EC 3.4.24.69: bontoxilysin (BRENDA) (part 11 of 11)
Reaction: Limited hydrolysis of proteins of the neuroexocytosis apparatus, synaptobrevin (also known as neuronal vesicle-associated membrane protein, VAMP), synaptosome-associated protein of 25 kDa (SNAP25) or syntaxin. No detected action on small molecule substrates

Elliott, M.; Favre-Guilmard, C.; Liu, S.M.; Maignel, J.; Masuyer, G.; Beard, M.; Boone, C.; Carre, D.; Kalinichev, M.; Lezmi, S.; Mir, I.; Nicoleau, C.; Palan, S.; Perier, C.; Raban, E.; Zhang, S.; Dong, M.; Stenmark, P.; Krupp, J. Engineered botulinum neurotoxin B with improved binding to human receptors has enhanced efficacy in preclinical models (2019), Sci. Adv., 5, eaau7196 .
Organisms: Clostridium botulinum
Variants: E1191M/S1199Y (the mutation enhances binding to the human receptor synaptotagmin 2); E1191Q/S1199W (the mutation enhances binding to the human receptor synaptotagmin 2)
Crystal structure: mutant enzyme E1191M/S1199Y in complex with synaptotagmin 1, sitting drop vapor diffusion method, using 1.1 M sodium malonate dibasic monohydrate, HEPES (pH 7.0), and 0.5% (v/v) Jeffamine ED-2003. Mutant enzyme E1191M/S1199Y in complex with synaptotagmin 2, sitting drop vapor diffusion method, using 0.2 M MgCl2, Tris (pH 7.0), and 10% (w/v) PEG 8000
Cloning: expressed in Escherichia coli
Purification: BuHP Sepharose column chromatography, Q Sepharose column chromatography, and phenyl Sepharose column chromatography
Names used: BoNT/B1; botulinum neurotoxin B

Masuyer, G.; Davies, J.R.; Moore, K.; Chaddock, J.A.; Ravi Acharya, K. Structural analysis of Clostridium botulinum neurotoxin type D as a platform for the development of targeted secretion inhibitors (2015), Sci. Rep., 5, 13397 .
Organisms: Clostridium botulinum
Protein: botD (P19321)
Natural substrates and products: synaptosome-associated protein SNAP-25 + H2O -> ?; Syntaxin + H2O -> ?; vesicle-associated membrane protein-2 + H2O -> ?
Metals and ions: Zn2+ (dependent on)
Variants: H233Y/E230Q (inactive)
Crystal structure: catalytic and translocation domain of botulinum neurotoxin type D, sitting drop vapor diffusion method, using 0.1 M sodium actetate pH 5.5, 0.8 M sodium formate, 10% (w/v) polyethylene glycol 8000, 10% (w/v) polyethylene glycol 1000
Cloning: expressed in Escherichia coli BL21(DE3) cells
Purification: Ni2+-charged chelating Sepharose column chromatography and phenyl Sepharose column chromatography
Names used: BoNT/D; botulinum neurotoxin type D; LHn/D (catalytic and translocation domain of botulinum neurotoxin type D)

Guo, J.; Chan, E.W.; Chen, S. Mechanism of substrate recognition by the novel botulinum neurotoxin subtype F5 (2016), Sci. Rep., 6, 19875 .
Organisms: Clostridium botulinum
Natural substrates and products: vesicle-associated membrane protein-2 + H2O -> ? (cleavage at Leu54-Glu55)
Substrates and products: vesicle-associated membrane protein-2 mutant D51A + H2O -> ? (the enzyme cleaves the mutant substrate with about 10fold lower efficiency compared to the wild type substrate); vesicle-associated membrane protein-2 mutant E41A + H2O -> ? (the enzyme cleaves the mutant substrate with about 80fold lower efficiency compared to the wild type substrate); vesicle-associated membrane protein-2 mutant E55A + H2O -> ? (the enzyme cleaves the mutant substrate with about 750fold lower efficiency compared to the wild type substrate); vesicle-associated membrane protein-2 mutant K52A + H2O -> ? (the enzyme cleaves the mutant substrate with about 20fold lower efficiency compared to the wild type substrate); vesicle-associated membrane protein-2 mutant N49A + H2O -> ? (the enzyme cleaves the mutant substrate with about 10fold lower efficiency compared to the wild type substrate); vesicle-associated membrane protein-2 mutant Q58A + H2O -> ? (the enzyme cleaves the mutant substrate with about 25fold lower efficiency compared to the wild type substrate); vesicle-associated membrane protein-2 mutant R31A + H2O -> ? (the enzyme cleaves the mutant substrate with about 20fold lower efficiency compared to the wild type substrate); vesicle-associated membrane protein-2 mutant R56A + H2O -> ? (the enzyme cleaves the mutant substrate with about 4000fold lower efficiency compared to the wild type substrate); vesicle-associated membrane protein-2 mutant V50A + H2O -> ? (the enzyme cleaves the mutant substrate with about 50fold lower efficiency compared to the wild type substrate)
KM: 0.00513 mM for vesicle-associated membrane protein-2 (wild type enzyme, pH and temperature not specified in the publication)
kcat: 938.9 s-1 for vesicle-associated membrane protein-2 (wild type enzyme, pH and temperature not specified in the publication)
kcat/KM: 183020 mM-1 s-1 for vesicle-associated membrane protein-2 (wild type enzyme, pH and temperature not specified in the publication)
Variants: D161A (the mutant exhibits a 1000fold reduction of wild type activity); D70A (the mutant exhibits a 10fold reduction of wild type activity); D70A/D161A (inactive); E147A/E308A (the mutant exhibits a 5fold reduction of wild type activity); E147R (the mutant exhibits a 80fold reduction of wild type activity); E308R (the mutant exhibits a 0.8fold reduction of wild type activity); K218A (inactive); K218D (inactive); K218R (the mutant exhibits an 8fold reduction of wild type activity); K58A (the mutant exhibits a 250fold reduction of wild type activity); R133A (the mutant exhibits a 300fold reduction of wild type activity); T192A (the mutant exhibits a 3fold reduction of wild type activity); Y183A (the mutant exhibits a 3.2fold reduction of wild type activity); Y183A/Y239A (the mutant exhibits a 1000fold reduction of wild type activity); Y239A (the mutant exhibits an 8fold reduction of wild type activity); Y26A (the mutant exhibits a 60fold reduction of wild type activity); Y26A/Y50A/T192A (the mutant exhibits a 600fold reduction of wild type activity); Y50A (the mutant exhibits a 10fold reduction of wild type activity)
Cloning: expressed in Escherichia coli
Names used: BoNT/F5; botulinum neurotoxin subtype F5; LC/F5 (catalytic domain of botulinum neurotoxin subtype F5)

Masuyer, G.; Zhang, S.; Barkho, S.; Shen, Y.; Henriksson, L.; Ko?enina, S.; Dong, M.; Stenmark, P. Structural characterisation of the catalytic domain of botulinum neurotoxin X - high activity and unique substrate specificity (2018), Sci. Rep., 8, 4518 .
Organisms: Clostridium botulinum
Protein: CBB2_0680 (P0DPK1)
Natural substrates and products: vesicle-associated membrane protein-1 + H2O -> ? (the enzyme suybtype BoNT/X cleaves vesicle-associated membrane protein-1 with a 10times higher efficiency than subtype BoNT/B and tetanus neurotoxin); vesicle-associated membrane protein-2 + H2O -> ?; vesicle-associated membrane protein-3 + H2O -> ?; vesicle-associated membrane protein-4 + H2O -> ?; vesicle-associated membrane protein-5 + H2O -> ?; Ykt6 + H2O -> ?
Metals and ions: Zn2+ (contains zinc)
KM: 0.0043 mM for vesicle-associated membrane protein-1 (at pH 7.1 and 37°C)
kcat: 4.52 s-1 for vesicle-associated membrane protein-1 (at pH 7.1 and 37°C)
kcat/KM: 1050 mM-1 s-1 for vesicle-associated membrane protein-1 (at pH 7.1 and 37°C)
Crystal structure: hanging drop vapor diffusion method, using either 19% (w/v) PEG1500, 0.1 M MMT pH 6.0 or 11% (w/v) PEG20000, 0.1 M MES pH 6.5, 10 mM EDTA
Cloning: expressed in Escherichia coli BL21(DE3) cells
Purification: HisTrap column chromatography and Superdex S200 gel filtration
Names used: BoNT/X; botulinum neurotoxin X; LC/X (catalytic domain/light chain of botulinum neurotoxin X)

Feltrup, T.M.; Patel, K.; Kumar, R.; Cai, S.; Singh, B.R. A novel role of C-terminus in introducing a functionally flexible structure critical for the biological activity of botulinum neurotoxin (2018), Sci. Rep., 8, 8884 .
Organisms: Clostridium botulinum
Natural substrates and products: synaptosome-associated protein SNAP-25 + H2O -> ?
Substrates and products: Nutide + H2O -> ? (i.e. FITC(bA)T(dR)IDQANQRAT(K/DABCYL)(Nle)-amide)
Temperature optimum: 37 °C
Temperature range: 25-37 °C (the enzyme shows 33% activity at 25°C compared to it optimum at 37°C)
Cloning: expressed in Escherichia coli BL-21(DE3)-RIL cells
Purification: Ni-NTA column chromatography
Names used: BoNT/A; botulinum neurotoxin a; LCA (botulinum neurotoxin A light chain)

Ambrin, G.; Kumar, R.; Singh, B.R. Differential endopeptidase activity of different forms of type A botulinum neurotoxin A unique relationship between the size of the substrate and activity of the enzyme (2018), Toxicon, 144, 34-41 .
Organisms: Clostridium botulinum
Natural substrates and products: synaptosome-associated protein SNAP-25 + H2O -> ?
Substrates and products: the reduction of the disulfide bond is necessary for the optimum activity of the enzyme; SNAPtide 520 + H2O -> ?
Cloning: expressed in Escherichia coli BL21(DE3) cells
Purification: Ni-NTA column chromatography
Names used: BoNT/A; type A botulinum neurotoxin

Hackett, G.; Moore, K.; Burgin, D.; Hornby, F.; Gray, B.; Elliott, M.; Mir, I.; Beard, M. Purification and characterization of recombinant botulinum neurotoxin serotype FA, also known as serotype H (2018), Toxins, 10, E195 .
Organisms: Clostridium botulinum, Clostridium botulinum IBCA 10-7060
Natural substrates and products: vesicle-associated membrane protein-1 + H2O -> ? [Clostridium botulinum, Clostridium botulinum IBCA 10-7060]; vesicle-associated membrane protein-2 + H2O -> ? [Clostridium botulinum, Clostridium botulinum IBCA 10-7060]; vesicle-associated membrane protein-3 + H2O -> ? [Clostridium botulinum, Clostridium botulinum IBCA 10-7060]
Subunits: x * 100700 + x * 48800, SDS-PAGE [Clostridium botulinum]
Molecular weight: 150000 Da (gel filtration) [Clostridium botulinum]
Cloning: expressed in Escherichia coli [Clostridium botulinum]
Purification: Ni-NTA column chromatography and Superdex S200 gel filtration [Clostridium botulinum]
Names used: BoNT/FA [Clostridium botulinum]; botulinum neurotoxin serotype FA [Clostridium botulinum]; botulinum neurotoxin serotype H [Clostridium botulinum]; CDC69016 [Clostridium botulinum]

Sikorra, S.; Skiba, M.; Dorner, M.B.; Weisemann, J.; Weil, M.; Valdezate, S.; Davletov, B.; Rummel, A.; Dorner, B.G.; Binz, T. Botulinum neurotoxin F subtypes cleaving the VAMP-2 Q58-K59 peptide bond exhibit unique catalytic properties and substrate specificities (2018), Toxins, 10, E311 .
Organisms: Clostridium baratii, Clostridium baratii CNM1212/11, Clostridium botulinum, Clostridium botulinum H078-01, Clostridium botulinum NCTC 10281
Protein: A0A1P8YWP1 [Clostridium baratii, Clostridium baratii CNM1212/11]; A0A1P8YWK9, F (A7GBG3), F6 (D2KHS4) [Clostridium botulinum]; A0A1P8YWK9, F6 (D2KHS4) [Clostridium botulinum H078-01]; F (A7GBG3) [Clostridium botulinum NCTC 10281]
Natural substrates and products: vesicle-associated membrane protein-2 + H2O -> ? (cleavage at Gln58-Lys59) [Clostridium botulinum, Clostridium baratii, Clostridium baratii CNM1212/11, Clostridium botulinum NCTC 10281, Clostridium botulinum H078-01]
Substrates and products: TSNRRLQQTQAQVDEVVDIMRVNVDKVLERDQKLSELDDRADAL + H2O -> TSNRRLQQTQAQVDEVVDIMRVNVDKVLERDQ + KLSELDDRADAL [Clostridium botulinum, Clostridium baratii, Clostridium baratii CNM1212/11, Clostridium botulinum NCTC 10281, Clostridium botulinum H078-01]
KM: 0.0287 mM for vesicle-associated membrane protein-2 (enzyme subtype BoNT/F1, at pH 6.8 and 37°C) [Clostridium botulinum]; 0.0441 mM for vesicle-associated membrane protein-2 (enzyme subtype BoNT/F9, at pH 6.8 and 37°C) [Clostridium botulinum]; 0.0701 mM for vesicle-associated membrane protein-2 (enzyme subtype BoNT/F6, at pH 6.8 and 37°C) [Clostridium botulinum]; 0.0753 mM for vesicle-associated membrane protein-2 (enzyme subtype BoNT/F7, at pH 6.8 and 37°C) [Clostridium baratii]
kcat: 7.37 s-1 for vesicle-associated membrane protein-2 (enzyme subtype BoNT/F6, at pH 6.8 and 37°C) [Clostridium botulinum]; 12.43 s-1 for vesicle-associated membrane protein-2 (enzyme subtype BoNT/F9, at pH 6.8 and 37°C) [Clostridium botulinum]; 23.25 s-1 for vesicle-associated membrane protein-2 (enzyme subtype BoNT/F1, at pH 6.8 and 37°C) [Clostridium botulinum]; 35 s-1 for vesicle-associated membrane protein-2 (enzyme subtype BoNT/F7, at pH 6.8 and 37°C) [Clostridium baratii]
kcat/KM: 281.7 mM-1 s-1 for vesicle-associated membrane protein-2 (enzyme subtype BoNT/F9, at pH 6.8 and 37°C) [Clostridium botulinum]; 465 mM-1 s-1 for vesicle-associated membrane protein-2 (enzyme subtype BoNT/F7, at pH 6.8 and 37°C) [Clostridium baratii]; 810 mM-1 s-1 for vesicle-associated membrane protein-2 (enzyme subtype BoNT/F1, at pH 6.8 and 37°C) [Clostridium botulinum]; 1050 mM-1 s-1 for vesicle-associated membrane protein-2 (enzyme subtype BoNT/F6, at pH 6.8 and 37°C) [Clostridium botulinum]
Cloning: expressed in Escherichia coli M15pREP4 cells [Clostridium botulinum, Clostridium baratii]
Purification: Ni-NTA agarose bead chromatography [Clostridium botulinum, Clostridium baratii]
Names used: BoNT/F1 (subtype) [Clostridium botulinum]; BoNT/F6 (subtype) [Clostridium botulinum]; BoNT/F7 (subtype) [Clostridium baratii]; BoNT/F9 (subtype) [Clostridium botulinum]; Botulinum neurotoxin [Clostridium botulinum, Clostridium baratii]

BRENDA reference 755609
Organisms: Clostridium botulinum, Clostridium botulinum ATCC 3502, Clostridium phage c-st
Protein: botA (P0DPI1), botD (P19321), botF (P30996), botE (Q00496) [Clostridium botulinum]; botA (P0DPI1) [Clostridium botulinum ATCC 3502]; P18640 [Clostridium phage c-st]
Natural substrates and products: synaptosome-associated protein SNAP-25 + H2O -> ? [Clostridium botulinum, Clostridium phage c-st, Clostridium botulinum ATCC 3502]; Syntaxin + H2O -> ? [Clostridium phage c-st]; vesicle-associated membrane protein-2 + H2O -> ? [Clostridium botulinum]
Function: physiological function (the enzyme inhibit secretion of CGRP neuropeptide neurons) [Clostridium botulinum, Clostridium phage c-st]
Names used: BoNT-A (subtype) [Clostridium botulinum]; BoNT-C (subtype) [Clostridium phage c-st]; BoNT-D (subtype) [Clostridium botulinum]; BoNT-E (subtype) [Clostridium botulinum]; BoNT-F (subtype) [Clostridium botulinum]; Botulinum neurotoxin [Clostridium botulinum, Clostridium phage c-st]